Pathway: starch biosynthesis
Organism: Triticum aestivum (Wheat)

Class: Glycan biosynthesis

Member: Glucose-1-phosphate adenylyltransferase large subunit, gene AGA.1, UniProt P12298, EC 2.7.7.27
  alpha-D-glucose 1-phosphate + ATP + H(+) = ADP-alpha-D-glucose + diphosphate [RHEA:12120]
  Regulation: Insensitive to 3'phosphoglycerate and orthophosphate.
  Location: Plastid, chloroplast. Plastid, amyloplast
  Function: This protein plays a role in synthesis of starch. It catalyzes the synthesis of the activated glycosyl donor, ADP-glucose from Glc-1-P and ATP.
Member: Glucose-1-phosphate adenylyltransferase large subunit, chloroplastic/amyloplastic, gene AGA.7, UniProt P12300, EC 2.7.7.27
  alpha-D-glucose 1-phosphate + ATP + H(+) = ADP-alpha-D-glucose + diphosphate [RHEA:12120]
  Regulation: Insensitive to 3'phosphoglycerate and orthophosphate.
  Location: Plastid, chloroplast. Plastid, amyloplast
Member: Glucose-1-phosphate adenylyltransferase large subunit, chloroplastic/amyloplastic, gene AGP-L, UniProt P12299, EC 2.7.7.27
  alpha-D-glucose 1-phosphate + ATP + H(+) = ADP-alpha-D-glucose + diphosphate [RHEA:12120]
  Regulation: Insensitive to 3'phosphoglycerate and orthophosphate.
  Location: Plastid, chloroplast. Plastid, amyloplast
  Function: This protein plays a role in synthesis of starch. It catalyzes the synthesis of the activated glycosyl donor, ADP-glucose from Glc-1-P and ATP.
Member: Glucose-1-phosphate adenylyltransferase small subunit, chloroplastic/amyloplastic, gene AGP-S, UniProt P30523, EC 2.7.7.27
  alpha-D-glucose 1-phosphate + ATP + H(+) = ADP-alpha-D-glucose + diphosphate [RHEA:12120]
  Regulation: Insensitive to 3'phosphoglycerate and orthophosphate.
  Location: Plastid, chloroplast. Plastid, amyloplast
  Function: This protein plays a role in synthesis of starch. It catalyzes the synthesis of the activated glycosyl donor, ADP-glucose from Glc-1-P and ATP.
Member: Granule-bound starch synthase 1, chloroplastic/amyloplastic, gene WAXY, UniProt P27736, EC 2.4.1.242
  an NDP-alpha-D-glucose + [(1->4)-alpha-D-glucosyl](n) = [(1->4)-alpha-D-glucosyl](n+1) + a ribonucleoside 5'-diphosphate + H(+) [RHEA:15873]
  Location: Plastid, chloroplast. Plastid, amyloplast
Member: Starch synthase 1, chloroplastic/amyloplastic, gene WSSI-2, UniProt Q43654, EC 2.4.1.21
  [(1->4)-alpha-D-glucosyl](n) + ADP-alpha-D-glucose = [(1->4)-alpha-D-glucosyl](n+1) + ADP + H(+) [RHEA:18189]
  Location: Plastid, chloroplast. Plastid, amyloplast
